RHEA:42140: N-hexadecanoyl-(4R)-hydroxysphinganine + a 1,2-diacyl-sn-glycero-3-phosphocholine = N-hexadecanoyl-(4R)-hydroxysphinganine-phosphocholine + a 1,2-diacyl-sn-glycerol

Left side:
- N-hexadecanoyl-(4R)-hydroxysphinganine [N-hexadecanoylphytosphingosine]: CHEBI:65107; formula C34H69NO4, charge 0; SMILES CCCCCCCCCCCCCCCC(=O)N[C@@H](CO)[C@H](O)[C@H](O)CCCCCCCCCCCCCC
- a 1,2-diacyl-sn-glycero-3-phosphocholine [1,2-diacyl-sn-glycero-3-phosphocholine]: CHEBI:57643; formula C10H18NO8PR2, charge 0; SMILES [1*]C(=O)OC[C@H](COP(=O)([O-])OCC[N+](C)(C)C)OC([2*])=O
Right side:
- N-hexadecanoyl-(4R)-hydroxysphinganine-phosphocholine [N-hexadecanoylphytosphingosine-1-phosphocholine]: CHEBI:78650; formula C39H81N2O7P, charge 0; SMILES CCCCCCCCCCCCCCCC(=O)N[C@@H](COP(=O)([O-])OCC[N+](C)(C)C)[C@H](O)[C@H](O)CCCCCCCCCCCCCC
- a 1,2-diacyl-sn-glycerol [1,2-diacyl-sn-glycerol]: CHEBI:17815; formula C5H6O5R2, charge 0; SMILES [1*]C(=O)OC[C@H](CO)OC([2*])=O
Reaction SMILES (left to right): CCCCCCCCCCCCCCCC(=O)N[C@@H](CO)[C@H](O)[C@H](O)CCCCCCCCCCCCCC.[1*]C(=O)OC[C@]([H])(COP(=O)([O-])OCC[N+](C)(C)C)OC([2*])=O>>CCCCCCCCCCCCCCCC(=O)N[C@@H](COP(=O)([O-])OCC[N+](C)(C)C)[C@H](O)[C@H](O)CCCCCCCCCCCCCC.[1*]C(=O)OC[C@H](CO)OC([2*])=O
Status: approved, chemically balanced.
Specific form of: an N-acyl-(4R)-4-hydroxysphinganine + a 1,2-diacyl-sn-glycero-3-phosphocholine = an N-acyl-(4R)-4-hydroxysphinganine-phosphocholine + a 1,2-diacyl-sn-glycerol (RHEA:42152)

Enzymes curated in Swiss-Prot (9 proteins, 6 organisms):
- Homo sapiens (Human): SGMS1, Phosphatidylcholine:ceramide cholinephosphotransferase 1 (Q86VZ5; physiological direction left-to-right and right-to-left; experimental; PMID:19454763, PMID:14685263); SGMS2, Phosphatidylcholine:ceramide cholinephosphotransferase 2 (Q8NHU3; physiological direction left-to-right and right-to-left; experimental; PMID:19454763, PMID:14685263)
- Gallus gallus (Chicken): SGMS1, Phosphatidylcholine:ceramide cholinephosphotransferase 1 (Q7T3T4; physiological direction left-to-right and right-to-left; by similarity)
- Macaca fascicularis (Crab-eating macaque) (Cynomolgus monkey): SGMS2, Phosphatidylcholine:ceramide cholinephosphotransferase 2 (Q4R763; physiological direction left-to-right and right-to-left; by similarity)
- Mus musculus (Mouse): Sgms1, Phosphatidylcholine:ceramide cholinephosphotransferase 1 (Q8VCQ6; physiological direction left-to-right and right-to-left; by similarity); Sgms2, Phosphatidylcholine:ceramide cholinephosphotransferase 2 (Q9D4B1; physiological direction left-to-right and right-to-left; by similarity)
- Rattus norvegicus (Rat): Sgms2, Phosphatidylcholine:ceramide cholinephosphotransferase 2 (Q4JM44; physiological direction left-to-right and right-to-left; by similarity); Sgms1, Phosphatidylcholine:ceramide cholinephosphotransferase 1 (Q7TSX5; physiological direction left-to-right and right-to-left; by similarity)
- Sus scrofa (Pig): SGMS1, Phosphatidylcholine:ceramide cholinephosphotransferase 1 (A0AAS4; physiological direction left-to-right and right-to-left; by similarity)

Literature: PMID:19454763
